TOP6BL (Homo sapiens): relations recorded in Comparative Toxicogenomics Database

TOP6BL is affected by aflatoxin B1 [PMID 30157460]; benzo[a]pyrene [PMID 27901495, 30157460]; benzo[e]pyrene [PMID 30157460]; butanal [PMID 26079696]; cadmium atom [PMID 24376830]; calcitriol [PMID 21592394]; copper(II) sulfate [PMID 19549813]; irinotecan [PMID 18927307]; methapyrilene [PMID 30157460]; methyl methanesulfonate [PMID 23649840]; pentanal [PMID 26079696]; sulforaphane [PMID 31838189]; sunitinib [PMID 31533062]; tert-butyl hydroperoxide [PMID 15336504]; testosterone [PMID 21592394]; trichostatin A [PMID 24935251]; triclosan [PMID 30510588]; urethane [PMID 28818685]; valproic acid [PMID 23179753, 24383497].